A KEGG ortholog group

Functional classification
* KEGG Orthology (KO) > Brite Hierarchies > Protein families: genetic information processing > Transcription factors
* Transcription factors > Eukaryotic type > Basic leucine zipper (bZIP) > ZIP only

The ortholog described above: transcriptional repressor OPI1
KEGG ortholog K21642
Symbol: OPI1

Genes in model organisms
* Saccharomyces cerevisiae (budding yeast): OPI1

References
* White MJ et al. The OPI1 gene of Saccharomyces cerevisiae, a negative regulator of phospholipid biosynthesis, encodes a protein containing polyglutamine tracts and a leucine zipper. J Biol Chem 266:863-72 (1991) PMID:1985968
